# Cholesterol
Organism: Homo sapiens

Receptors in cell-cell communication lists:
1. NPC1L1 (NPC1-like intracellular cholesterol transporter 1): listed by MEBOCOST, MetaLinksDB; metabolite receptor; metabolite inhibition; score 936; PMID 21763723
2. RORA (Nuclear receptor ROR-alpha): listed by MEBOCOST, MetaLinksDB; metabolite nuclear receptor; metabolite binding; score 814; metabolite activation
3. RORC (Nuclear receptor ROR-gamma): listed by MEBOCOST, MetaLinksDB; metabolite nuclear receptor; metabolite activation
4. ABCA1 (Phospholipid-transporting ATPase ABCA1): listed by MetaLinksDB; metabolite activation; score 997
5. ABCG1 (ATP-binding cassette sub-family G member 1): listed by MetaLinksDB; metabolite activation; score 994
6. CD36 (Platelet glycoprotein 4): listed by MEBOCOST; metabolite receptor; transporter; PMID 21763723, 32531545, 16133421, 10383407, 23247049, 15949682, 12145296, 28928671, 29883404, 34584385, 19718657, 29593722, 25174330, 27890613, 32684173, 18311054, 24371122, 21262584, 16959872, 20338238, 25250848, 23099443, 15168018, 16299001, 26828064, 19147991, 10946357, 23880196, 19016618, 23422832, 21474828, 28122883, 30702457, 21272192, 15136056, 18331615, 17464999, 32058595, 18276752, 31988148, 34603769, 17291449, 20170635, 16503643, 10713080, 10625497, 21674150, 26153221, 12488595, 24733016, 29533793, 12547883, 26582580, 31967154, 28634191, 20112301, 19937569, 21181286, 20360851, 33457418, 21217164, 16123174, 24515116, 18402819, 19028791, 27323079, 18305138, 33211179, 21034810, 11718687, 24162852, 18772361, 32308181, 25703059, 22858201, 28555086, 26759003, 28965954, 16517147, 32982800, 15345670, 19436068, 26832365, 21190831, 25855981, 32952497, 19074161
7. LDLR (Low-density lipoprotein receptor): listed by MEBOCOST; metabolite receptor; PMID 10974047, 19063703, 26520906, 20090943, 26281596, 32855525, 23221398, 25487149, 24900971, 32220355, 34103960, 16741953, 27247956, 32236613, 25023761, 25394495, 32368969, 14978770, 18162663, 19913121, 28919473, 25403094, 27834848, 24675665, 33757439, 22911757, 29535632, 28762182, 22470048, 23580231, 27735997, 30273964, 31437157, 30566603, 16236385, 33423309, 7600118, 28515357, 24603306, 12213890, 24950000, 10669643, 25231171, 32334376, 23937379, 29988450, 26495026, 28012395, 30195495, 30896554, 9351364, 15523646, 20049331, 15358785, 22962999, 22544571, 25797218, 27442011, 20857860, 30584280, 34347016, 28469073, 17184503, 30508567, 33429337, 26686234, 26548330, 30182437, 9502769, 24518357, 15617508, 23654093, 27050279, 32438039, 20041784, 9249773, 22761797, 29301853, 34461308, 32109664, 27888903, 23431047, 26085104, 28145001, 21645898, 22683120, 23623643, 23599654, 22936343, 23422832, 22761969, 8941642, 26523989, 29931853, 24505463, 19916081, 23883163, 30600305, 31100394, 10333389, 28100270, 19888660, 33606190, 21343340, 11164418, 19632679, 22593575, 25548917, 17344580, 18672372, 17331334, 27175606, 28751953, 19322023, 31332430, 31358055, 21657943, 21559365, 10493153, 31647302, 27438015, 31511396, 33747976, 24851052, 29092018, 31753053, 31299237, 21273557, 28555288, 30744358, 21734060, 26246324, 32964731, 24940994, 9664080, 27401460, 24373748, 20176131, 26068142, 27707816, 17531953, 30332439, 30592221, 18039658, 30385871, 30704067, 27084371, 30876530, 20028367, 15450205, 26921684, 15118091, 28099631, 10395289, 19067122, 28169529, 22580899, 25468703, 27031271, 27763549, 29398429, 31167970, 32860619, 9405278, 27459037, 25889601, 26535009, 30576926, 24837748, 30768966, 31767163, 31815695, 16741291, 15677715, 27435541, 32161285, 11291309, 21153157, 25587205, 26721317, 17351764, 23166513, 15654122, 33515402, 29545368, 24443560, 9747026, 32644974, 24352472, 31913546, 29190549, 20887597, 19060325, 25272851, 27909053, 28063230, 17709443, 16185916, 29982529, 30741106, 30486328, 20197419, 32050453, 24412220, 27564380, 31004037, 29169169, 11397707, 32705598, 24489659, 24987033, 22332058, 20073037, 11387232, 32759540, 34558270, 26204136, 29204218, 27918728, 24930699, 20580938, 15904870, 22494195, 24256518, 25413784, 33977967, 11369802, 18799458, 10488949, 9360938, 19433409, 25675507, 12910492, 15888329, 22059152, 32685494, 25754609, 25811180, 18193043, 28013406, 24770487, 30765502, 34615375, 11983917, 32727844, 18187606, 24472543, 26546829, 18771980, 11181749, 26786161, 21377952, 32918994, 16920108, 26040332, 27769814, 17720268, 11445560, 29321129, 25070550, 26700830, 24993279, 25201834, 23862065, 27378433, 28292942, 25504870, 27350674, 28874442, 17766366, 9360301, 20459026, 27998977
8. NR1H2 (Oxysterols receptor LXR-beta): listed by MetaLinksDB; metabolite activation; score 878
9. RORB (Nuclear receptor ROR-beta): listed by MEBOCOST; metabolite nuclear receptor
10. SCARB1 (Scavenger receptor class B member 1): listed by MEBOCOST; metabolite receptor; PMID 17379624, 24253048, 29772548, 29285103, 24928939, 23510561, 20926582, 32591337, 24334872, 29516118, 18542840, 26754576, 25245032, 18276752, 25504870, 20064494, 29092018, 31753053, 31017097